L-ornithine biosynthesis I

Organism: Escherichia coli K-12 MG1655
Source: EcoCyc 27.1

Reaction steps:
1. L-glutamate + acetyl-CoA => H+ + N-acetyl-L-glutamate + coenzyme A (EC 2.3.1.1; N-ACETYLTRANSFER-RXN)
   enzyme: N-acetylglutamate synthase, encoded by argA (b2818); inhibited by L-citrulline, Cd2+, Cu2+, Zn2+, L-indospicine, L-arginine, O-[L-norvalyl-5]-isourea, Hg2+; Km acetyl-CoA 47 µM, L-glutamate 2650 µM; evidence: experimental, PMID 16890
2. N-acetyl-L-glutamate + ATP => N-acetylglutamyl-phosphate + ADP (EC 2.7.2.8; ACETYLGLUTKIN-RXN)
   enzyme: acetylglutamate kinase, encoded by argB (b3959); cofactors: Mg2+; Km ATP 290 µM, ATP 1100 µM, N-acetyl-L-glutamate 1300 µM, N-acetyl-L-glutamate 200 µM; evidence: experimental, PMID 10393305
3. H+ + N-acetylglutamyl-phosphate + NADPH <=> N-acetyl-L-glutamate 5-semialdehyde + NADP+ + phosphate (EC 1.2.1.38; N-ACETYLGLUTPREDUCT-RXN)
   enzyme: N-acetylglutamylphosphate reductase, encoded by argC (b3958); inhibited by Zn2+, Fe2+, Ni2+, Cu2+, a sulfhydryl reagent, Mn2+; Km phosphate 3000 µM; evidence: experimental, PMID 13863980. Note: This reaction can use arsenate in place of phosphate [PMID 4365537].  In general, inhibition of this reaction is more effective in the presence of phosphate [PMID 4365537].
4. N-acetyl-L-glutamate 5-semialdehyde + L-glutamate <=> N-acetyl-L-ornithine + 2-oxoglutarate (EC 2.6.1.11; ACETYLORNTRANSAM-RXN)
   enzyme: N-acetylornithine aminotransferase, encoded by gabT (b2662); cofactors: pyridoxal 5'-phosphate; Km N-acetyl-L-ornithine 17000 µM; evidence: experimental, PMID 25243376
   enzyme: N-acetylornithine aminotransferase, encoded by astC (b1748); cofactors: pyridoxal 5'-phosphate; Km N-acetyl-L-ornithine 3300 µM; kcat N-acetyl-L-ornithine 4.7 /s; evidence: author statement, experimental, PMID 9696779, 25243376. Note: An arginine-inducible acetylornithine transaminase has been isolated from E. coli W [PMID 8431, 112925]. The activity has not been characterized in E. coli K-12.  This activity has been assayed with the enzyme purified from E. coli BL21(DE3) [PMID 23484010].
   enzyme: N-acetylornithine aminotransferase, encoded by argD (b3359); cofactors: pyridoxal 5'-phosphate; inhibited by Fe2+, a sulfhydryl reagent, Cu2+; Km N-acetyl-L-ornithine 150 µM; kcat N-acetyl-L-ornithine 0.616667 /s; evidence: experimental, PMID 10074354, 6357954, 25243376. Note: The aminotransferase reaction can be assayed in both directions, but is physiologically favored in the N-acetyl-L-ornithine biosynthesis direction [PMID 10074354, 25243376].
5. N-acetyl-L-ornithine + H2O => L-ornithine + acetate (EC 3.5.1.16; ACETYLORNDEACET-RXN)
   enzyme: acetylornithine deacetylase, encoded by argE (b3957); cofactors: Zn2+; activated by phosphate, glutathione, Co2+; inhibited by Cd2+, Zn2+, a sulfhydryl reagent, Ni2+, N-α-acetyl-DL-norvaline, NaF (uncompetitive), acetate (competitive), EDTA, Cu2+, L-ornithine (competitive); Km N-acetyl-L-ornithine 2200 µM, N-acetyl-L-ornithine 800 µM, N-acetyl-L-ornithine 1200 µM, N-acetyl-L-ornithine 1560 µM; kcat N-acetyl-L-ornithine 1600 /s, N-acetyl-L-ornithine 3800 /s; evidence: experimental, PMID 1551850. Note: An 8-fold enhancement in enzyme activity was observed in the presence of 100 µM cobalt. Although the activity of the enzyme is stimulated 2-fold in the presence of 100 µM Zn(II), a further increase in the concentration of Zn(II) resulted in inhibition of the deacetylase activity. Zinc can bind stoichiometrically to the tight binding metal site but cobalt binds poorly to this site.   The enzyme exhibits absolute stereospecificity for acylated L-amino acids but is unable to hydrolyze N-acyl-D-amino acids. Similarly it is specific for α-N-acylated amino acids, showing no activity with ε-acetyl-L-lysine. The enzyme hydrolyzes chloro-N-acetylglycine and the N-acetylated and N-formylated forms of L-methionine.  The active site includes two metal ions, Zn and Co, and a single bridging water molecule that is hydrogen bonded to glutamate 144. Substrate binding occurs with the carbonyl group of the acyl moiety interacting with one of the metal ions, resulting in the polarization of the amide bond. The abstraction of a proton from water by glutamate 144 is partially rate limiting. The metal-bound hydroxide ion attacks the polarized carbonyl to generate the tetrahedral intermediate. Collapse of this intermediate requires the additional involvement of a general acid to donate a proton to the leaving amino acid, ornithine [PMID 10684608].  ArgE uses a binuclear metal center to promote substrate carbonyl polarization and assist in water hydrolysis. ArgE is nearly fully active upon the addition of one divalent Mn(II) ion. The second Mn(II) ion is likely to play a structural role. Mn(II) provides an ArgE enzyme that is nearly as capable as the Zn(II)-loaded form. Mn(II) binds 9 times more tightly to the first metal binding site and 10 times more tightly to the second metal binding site than Zn(II). Under physiological conditions in the absence of substrate, the second metal binding site is potentially occupied only when Mn(II) ions are present [PMID 17333302].

Genes (7): argA, argB, argC, gabT, astC, argD, argE

Identifier: GLUTORN-PWY
Pathway class: L-Ornithine Biosynthesis
Part of: L-arginine biosynthesis I (via L-ornithine)
Linked pathways: L-glutamate -> transport of L-glutamate -> transport of glutamate -> L-glutamate:H+ symporter; L-ornithine -> L-arginine biosynthesis I (via L-ornithine)
Evidence: experimental

Summary:
General Background

While the amino acid L-ornithine is not involved directly in protein synthesis, it is an important intermediate in many metabolic pathways of prokaryotes and eukaryotes (see urea cycle, pyoverdine I biosynthesis and gramicidin S biosynthesis). In some bacteria L-ornithine-containing lipids and genes involved in their biosynthesis have been identified, but other bacteria such as Escherichia coli do not contain ornithine lipids (reviewed in [PMID 19703488]) (see MetaCyc pathway ornithine lipid biosynthesis). In E. coli L-ornithine is a precursor of the amino acid L-arginine and the polyamine putrescine, which is in turn a precursor of the polyamine spermidine.

In this pathway L-ornithine is biosynthesized from L-glutamate via N-acetylated intermediates. The presumed reason for the acetylation is that it prevents the spontaneous cyclization of glutamate derivatives, which leads to L-proline biosynthesis (see L-proline biosynthesis I (from L-glutamate)), thus keeping the pathways leading to L-arginine and L-proline separate ([PMID 12633501] and references therein).

Two alternative pathways have evolved that differ in the way the key intermediate N-acetyl-L-glutamate is formed and in the way the acetyl group is removed from another key intermediate, N-acetyl-L-ornithine. In this pathway, which is less common but is found in the Enterobacteriaceae, N-acetyl-L-glutamate is formed by N-acetyl-L-glutamate synthase and N-acetyl-L-ornithine is hydrolyzed by the enzyme acetylornithine deacetylase, forming L-ornithine and acetate. In the other pathway, which is found in most prokaryotic and eukaryotic microorganisms, the two reactions are linked: the acetyl group which is removed from N-acetyl-L-ornithine is recycled onto L-glutamate, regenerating N-acetyl-L-glutamate (see L-arginine biosynthesis II (acetyl cycle)). 

About This Pathway

In the ornithine biosynthesis pathway of E. coli, L-glutamate is acetylated to N-acetylglutamate by the enzyme N-acetylglutamate synthase, encoded by the argA gene. The acetyl donor for this reaction is acetyl-CoA. N-acetyl-L-glutamate is then converted in several enzymatic steps to N-acetyl-ornithine. The acetyl group is removed in the form of acetate by the enzyme acetylornithine deacetylase, encoded by the argE gene, producing L-ornithine and acetate. L-ornithine is a precursor of the amino acid L-arginine, as shown in the pathway link.

Review: Charlier, D. and N. Glansdorff (2004) "Biosynthesis of Arginine and Polyamines." EcoSal 3.6.1.10
